GSK0660
Rattus norvegicus, Comparative Toxicogenomics Database, MeSH C529769

Interactions in context:
- GSK0660 binds to and results in decreased activity of PPARD protein (PMID 19906781)
